Coenzyme A biosynthesis in Methanocaldococcus jannaschii (strain ATCC 43067 / DSM 2661 / JAL-1 / JCM 10045 / NBRC 100440) (Methanococcus jannaschii)

Class: Cofactor biosynthesis

Member: 4-phosphopantoate--beta-alanine ligase, gene MJ0209, UniProt Q57662, EC 6.3.2.36
  (R)-4-phosphopantoate + beta-alanine + ATP = (R)-4'-phosphopantothenate + AMP + diphosphate + H(+) [RHEA:27930]
  Evidence for the pathway: by sequence model
Member: GTP-dependent dephospho-CoA kinase, gene MJ0395, UniProt Q57838, EC 2.7.1.237
  3'-dephospho-CoA + GTP = GDP + CoA + H(+) [RHEA:61156]
  Evidence for the pathway: by sequence model
Member: Pantoate kinase, gene MJ0969, UniProt Q58379, EC 2.7.1.169
  (R)-pantoate + ATP = (R)-4-phosphopantoate + ADP + H(+) [RHEA:28246]
  Evidence for the pathway: by sequence model
Member: Coenzyme A biosynthesis bifunctional protein CoaBC, gene coaBC (MJ0913), UniProt Q58323, EC 4.1.1.36, 6.3.2.5
  N-[(R)-4-phosphopantothenoyl]-L-cysteine + H(+) = (R)-4'-phosphopantetheine + CO2 [RHEA:16793] PMID:16371361
  (R)-4'-phosphopantothenate + L-cysteine + CTP = N-[(R)-4-phosphopantothenoyl]-L-cysteine + CMP + diphosphate + H(+) [RHEA:19397] PMID:16371361
  Cofactors: Mg(2+), FMN
  Evidence for the pathway: experimental (PMID:16371361)
Member: Phosphopantetheine adenylyltransferase, gene coaD (MJ1030), UniProt Q58436, EC 2.7.7.3
  (R)-4'-phosphopantetheine + ATP + H(+) = 3'-dephospho-CoA + diphosphate [RHEA:19801]
  Location: Cytoplasm
  Function: Reversibly transfers an adenylyl group from ATP to 4'-phosphopantetheine, yielding dephospho-CoA (dPCoA) and pyrophosphate.
  Evidence for the pathway: by sequence model
Member: L-tyrosine/L-aspartate decarboxylase, gene mfnA (MJ0050), UniProt Q60358, EC 4.1.1.11, 4.1.1.25
  L-tyrosine + H(+) = tyramine + CO2 [RHEA:14345] PMID:15715981
  L-aspartate + H(+) = beta-alanine + CO2 [RHEA:19497] PMID:24891443
  Cofactors: pyridoxal 5'-phosphate
  Regulation: Inhibited by hydroxylamine and O-methylhydroxylamine.
  Function: Catalyzes the decarboxylation of L-tyrosine to produce tyramine for methanofuran biosynthesis (PubMed:15715981). Can also catalyze the decarboxylation of L-aspartate to produce beta-alanine for coenzyme A (CoA) biosynthesis (PubMed:24891443).
  Evidence for the pathway: experimental (PMID:24891443)
